EC 1.4.99.B4: cis-4-hydroxy-D-proline dehydrogenase (BRENDA)
Synonyms: AbLhpBEF, C4DHyp dehydrogenase, HYPDH, LhpBEF

Watanabe, S.; Hiraoka, Y.; Endo, S.; Tanimoto, Y.; Tozawa, Y.; Watanabe, Y. An enzymatic method to estimate the content of L-hydroxyproline (2015), J. Biotechnol., 199, 9-16 .
Organisms: Azospirillum brasilense
Protein: S6C8W7, S6CFJ1, S6CLS6 (S6C8W7: beta-subunit (catalytic subunit, AbLhpB), S6CFJ1: alpha-subunit (AbLhpE), S6CLS6: gamma-subunit (AbLhpF))
Natural substrates and products: cis-4-hydroxy-D-proline + acceptor -> (4R)-DELTA1-pyrroline-4-hydroxy-2-carboxylate + reduced acceptor (the enzyme is involved in the metabolic pathway of trans-4-hydroxy-L-proline)
Substrates and products: cis-4-hydroxy-D-proline + acceptor -> (4R)-DELTA1-pyrroline-4-hydroxy-2-carboxylate + reduced acceptor (the Vmax/Km value of the enzyme for cis-4-hydroxy-D-proline is about 124fold and about 736fold higher than the Vmax/Km values for trans-4-hydroxy-D-proline and D-proline, respectively. Both AbLhpBEF (heteromer of alpha-, beta- and gamma-subunit) and AbLhpB (catalytic beta-subunit) are strictly specific to cis-4-hydroxy-D-proline); D-proline + acceptor -> ? (the Vmax/Km value of the enzyme for cis-4-hydroxy-D-proline is about 124fold and about 736fold higher than the Vmax/Km values for trans-4-hydroxy-D-proline and D-proline, respectively. Both AbLhpBEF (heteromer of alpha-, beta- and gamma-subunit) and AbLhpB (catalytic beta-subunit) are strictly specific to cis-4-hydroxy-D-proline); trans-4-hydroxy-D-proline + acceptor -> ? (the Vmax/Km value of the enzyme for cis-4-hydroxy-D-proline is about 124fold and about 736fold higher than the Vmax/Km values for trans-4-hydroxy-D-proline and D-proline, respectively. Both AbLhpBEF (heteromer of alpha-, beta- and gamma-subunit) and AbLhpB (catalytic beta-subunit) are strictly specific to cis-4-hydroxy-D-proline)
Cofactors: FAD
KM: 0.00814 mM for trans-4-hydroxy-D-proline (pH 8.0, 30°C, AbLhpBEF protein); 0.0224 mM for D-proline (pH 8.0, 30°C, AbLhpBEF protein); 0.0628 mM for cis-4-hydroxy-D-proline (pH 8.0, 30°C, AbLhpBEF protein)
Specific activity: 1.02 µmol/min/mg (substrate: D-proline, pH 8.0, 30°C, AbLhpBEF protein); 2.98 µmol/min/mg (substrate: cis-4-hydroxy-D-proline, pH 8.0, 30°C, AbLhpBEF protein)
Function: metabolism (the enzyme is involved in the metabolic pathway of trans-4-hydroxy-L-proline)
Subunits: dodecamer (alpha4beta4gamma4, the gamma-subunit significantly contributes to stabilizing the alpha4beta4gamma4 structure (and the alpha-subunit), but not to enzyme catalysis)
pH optimum: 9 (assay at)
Temperature optimum: 30 °C (assay at)
Thermal stability: 40 °C (10 min, 70% loss of activity of the AbLhpB protein (catalytic subunit)); 50 °C (10 min, the AbLhpBEF protein is stable, the AbLhpB protein (catalytic subunit) completely loses activity)
Cloning: cloning of the AbLhpB, AbLhpE and AbLhpF genes into different plasmid vectors, construction of a functional expression system of recombinant HypDH with a heterooligomeric structure in Escherichia coli cells
Application: analysis (estimation of the content of L-hydroxyprolines using coupling systems with metabolic enzymes of the trans-4-hydroxy-L-proline pathway (hydroxyproline 2-epimerase (HypE) and cis-4-hydroxy-D-proline dehydrogenase (HypDH)) and the trans-3-hydroxy-L-proline pathway (trans-3-hydroxy-L-proline dehydratase (T3LHypD) and DELTA1-pyrroline-2-carboxylate reductase (Pyr2CR)) from microorganisms. A functional expression system of recombinant HypDH with a heterooligomeric structure is constructed in Escherichia coli cells. Enzymological characterization reveals that the beta-subunit acts as a catalytic subunit, and also that assembly with other subunit(s) improves the kinetics for cis-4-hydroxy-D-proline and thermostability. By using a spectrophotometric assay with different wavelengths, the contents of trans-4-hydroxy-L-proline and trans-3-hydroxy-L-proline are successfully estimated within the ranges of 0.004-1 mM and 0.05-1 mM, respectively, and are consistent with the contents determined by HPLC. This enzymatic method is used to measure the content of trans-4-hydroxy-L-proline in the acid-hydrolysate of collagen, and blood plasma)
Names used: AbLhpBEF; C4DHyp dehydrogenase; HYPDH; LhpBEF

Watanabe, S.; Morimoto, D.; Fukumori, F.; Watanabe, Y. Characterization of cis-4-hydroxy-D-proline dehydrogenase from Sinorhizobium meliloti (2018), Biosci. Biotechnol. Biochem., 82, 110-113 .
Organisms: Sinorhizobium meliloti
Protein: SM_b20267 (Q92WS2)
Natural substrates and products: cis-4-hydroxy-D-proline + acceptor -> (4R)-DELTA1-pyrroline-4-hydroxy-2-carboxylate + reduced acceptor
Substrates and products: D-methionine + acceptor + acceptor -> ?; D-pipecolate + acceptor + acceptor -> ?; D-proline + acceptor + acceptor -> ?; trans-4-hydroxy-D-proline + acceptor -> ?
Cofactors: FAD (FAD-containing enzyme)
KM: 0.0602 mM for cis-4-hydroxy-D-proline (pH 9.0, 30°C, acceptor: phenazine methosulfate/nitroblue tetrazolium); 0.188 mM for cis-4-hydroxy-D-proline (pH 9.0, 30°C, acceptor: phenazine methosulfate/p-iodonitrotetrazolium violet); 0.2 mM for trans-4-hydroxy-D-proline (pH 9.0, 30°C, acceptor: phenazine methosulfate/nitroblue tetrazolium); 0.401 mM for D-proline (pH 9.0, 30°C, acceptor: phenazine methosulfate/nitroblue tetrazolium); 0.473 mM for trans-4-hydroxy-D-proline (pH 9.0, 30°C, acceptor: phenazine methosulfate/p-iodonitrotetrazolium violet); 0.942 mM for D-proline (pH 9.0, 30°C, acceptor: phenazine methosulfate/p-iodonitrotetrazolium violet); 2-3 mM for D-methionine (pH 9.0, 30°C, acceptor: phenazine methosulfate/p-iodonitrotetrazolium violet); 16.5 mM for D-pipecolate (pH 9.0, 30°C, acceptor: phenazine methosulfate/p-iodonitrotetrazolium violet)
kcat: 0.057 s-1 for D-methionine (pH 9.0, 30°C, acceptor: phenazine methosulfate/p-iodonitrotetrazolium violet); 1.02 s-1 for cis-4-hydroxy-D-proline (pH 9.0, 30°C, acceptor: phenazine methosulfate/nitroblue tetrazolium); 1.07 s-1 for trans-4-hydroxy-D-proline (pH 9.0, 30°C, acceptor: phenazine methosulfate/nitroblue tetrazolium); 1.12 s-1 for D-proline (pH 9.0, 30°C, acceptor: phenazine methosulfate/nitroblue tetrazolium); 1.68 s-1 for trans-4-hydroxy-D-proline (pH 9.0, 30°C, acceptor: phenazine methosulfate/p-iodonitrotetrazolium violet); 1.92 s-1 for D-proline (pH 9.0, 30°C, acceptor: phenazine methosulfate/p-iodonitrotetrazolium violet); 2.08 s-1 for cis-4-hydroxy-D-proline (pH 9.0, 30°C, acceptor: phenazine methosulfate/p-iodonitrotetrazolium violet); 2.9 s-1 for D-pipecolate (pH 9.0, 30°C, acceptor: phenazine methosulfate/p-iodonitrotetrazolium violet)
kcat/KM: 0.18 mM-1 s-1 for D-pipecolate (pH 9.0, 30°C, acceptor: phenazine methosulfate/p-iodonitrotetrazolium violet); 2.03 mM-1 s-1 for D-proline (pH 9.0, 30°C, acceptor: phenazine methosulfate/p-iodonitrotetrazolium violet); 2.47 mM-1 s-1 for D-methionine (pH 9.0, 30°C, acceptor: phenazine methosulfate/p-iodonitrotetrazolium violet); 2.82 mM-1 s-1 for D-proline (pH 9.0, 30°C, acceptor: phenazine methosulfate/nitroblue tetrazolium); 3.65 mM-1 s-1 for trans-4-hydroxy-D-proline (pH 9.0, 30°C, acceptor: phenazine methosulfate/p-iodonitrotetrazolium violet); 5.37 mM-1 s-1 for trans-4-hydroxy-D-proline (pH 9.0, 30°C, acceptor: phenazine methosulfate/nitroblue tetrazolium); 11.06 mM-1 s-1 for cis-4-hydroxy-D-proline (pH 9.0, 30°C, acceptor: phenazine methosulfate/p-iodonitrotetrazolium violet); 16.9 mM-1 s-1 for cis-4-hydroxy-D-proline (pH 9.0, 30°C, acceptor: phenazine methosulfate/nitroblue tetrazolium)
Specific activity: 0.0224 µmol/min/mg (substrate: D-methionine, pH 9.0, 30°C, acceptor: phenazine methosulfate/p-iodonitrotetrazolium violet); 0.759 µmol/min/mg (substrate: D-pipecolate, pH 9.0, 30°C, acceptor: phenazine methosulfate/p-iodonitrotetrazolium violet); 1.32 µmol/min/mg (substrate: D-proline, pH 9.0, 30°C, acceptor: phenazine methosulfate/nitroblue tetrazolium); 1.38 µmol/min/mg (substrate: trans-4-hydroxy-D-proline, pH 9.0, 30°C, acceptor: phenazine methosulfate/nitroblue tetrazolium); 1.4 µmol/min/mg (substrate: cis-4-hydroxy-D-proline, pH 9.0, 30°C, acceptor: phenazine methosulfate/nitroblue tetrazolium); 1.84 µmol/min/mg (substrate: trans-4-hydroxy-D-proline, pH 9.0, 30°C, acceptor: phenazine methosulfate/p-iodonitrotetrazolium violet); 2 µmol/min/mg (substrate: D-proline, pH 9.0, 30°C, acceptor: phenazine methosulfate/p-iodonitrotetrazolium violet); 3.92 µmol/min/mg (substrate: cis-4-hydroxy-D-proline, pH 9.0, 30°C, acceptor: phenazine methosulfate/p-iodonitrotetrazolium violet)
pH optimum: 9.5-9.75
Names used: SM_b20267